SNORD116-6 (Homo sapiens): relations recorded in Comparative Toxicogenomics Database

SNORD116-6 is affected by benzo[a]pyrene [PMID 32234424].